Endothelial cell-cell adhesion enabled by adgrl2a Drer
Organism: Danio rerio
Type: Gene Ontology causal activity model
Gene products: adgrl2a

Activities:
1. activity of adgrl2a [mutant phenotype: PMID 34581723]
   is causally upstream of or within regulation of vascular permeability [mutant phenotype: PMID 34581723]

2. activity of adgrl2a [mutant phenotype: PMID 34581723]
   is causally upstream of or within negative regulation of hippo signaling [mutant phenotype: PMID 34581723]

3. activity of adgrl2a [mutant phenotype: PMID 34581723]
   is causally upstream of or within endothelial cell-cell adhesion [mutant phenotype: PMID 34581723]